Increase, Mitochondrial dysfunction leads to Occurrence, Ballooning degeneration (hepatocyte)
Key event relationship 3156, AOP-Wiki
Upstream event: Increase, Mitochondrial dysfunction
Downstream event: Occurrence, Ballooning degeneration (hepatocyte)

Part of:
- Phospholipase A2 (LPLA2) inhibitors leading to hepatotoxicity (AOP 130)